Renal haemodynamic responses to exogenous and endogenous adenosine in conscious dogs
Renal haemodynamic responses to exogenous and endogenous adenosine in conscious dogs. Heike Berthold, et al. J Physiol. 1998 Jul 1;510(Pt 1):321-330. PMC2231014, Figure 1

Activation of smooth muscle A1 adenosine receptors (site 1) elicits a vasoconstrictor response of the afferent arteriole which is synergistically modulated by angiotensin II via AT1 receptors (site 2). Renal interstitial adenosine levels are elevated during an increased ATP/ADP breakdown (sites 3 and 4). A major pathway for the removal of adenosine from the interstitial space occurs via the nucleoside transporter (NT; site 5). A1 adenosine receptors are blocked by the specific receptor antagonist DPCPX. The nucleoside transporter is inhibited by dipyridamole.

Automatic matches of the figure's words to Homo sapiens gene names (unchecked): WDTC1
